# UDP-N-acetyl-D-glucosamine + nLc6Cer <=> UDP + G00077
KEGG reaction R06189

[Equation]
UDP-N-acetyl-D-glucosamine + nLc6Cer <=> UDP + G00077

[Pathways]
Glycosphingolipid biosynthesis - lacto and neolacto series (map00601)
Metabolic pathways (map01100)

[Enzymes]
2.4.1.165 N-acetylneuraminylgalactosylglucosyl-glucoside beta-1,4-N-acetylgalactosaminyltransferase (EC 2.4.1.150)

[Orthologs]
N-acetyllactosaminide beta-1,6-N-acetylglucosaminyltransferase (GCNT2, K00742): human GCNT2
